Relations of Homo sapiens PSMD5 in Comparative Toxicogenomics Database, through Pathway Commons
This database curates links between chemicals and genes. Its gene-to-gene pairs are inferred by rule, often only because both genes are linked to the same chemical, so the cited papers may not show a direct effect.

PSMD5 has its expression controlled by FGF2 [PMID 37664457].
PSMD5 is affected by 1-chloro-2,4-dinitrobenzene; 1-nitropyrene [PMID 19041380]; benzo[a]pyrene diol epoxide I [PMID 19150397]; bisphenol A [PMID 20170705, 34186270, 37567409]; cadmium dichloride [PMID 26472689]; cobalt dichloride [PMID 19376846, 24386269]; doxorubicin [PMID 29803840]; ivermectin [PMID 32959892]; ketoconazole [PMID 36621641]; lead(0) [PMID 28903495]; paracetamol [PMID 21420995]; quercetin [PMID 21632981]; sunitinib [PMID 31533062]; testosterone [PMID 33359661]; urethane [PMID 28818685]; valproic acid [PMID 25979313].